Reaction: L-asparagine (MNXM1107821) [side 1] + L-threonine (MNXM142) [side 2] + Na(+) (MNXM27) [side 2] = L-asparagine (MNXM1107821) [side 2] + L-threonine (MNXM142) [side 1] + Na(+) (MNXM27) [side 1]
Mass and charge balanced. Transport between compartments.
Compounds:
- L-asparagine (MNXM1107821; chebi:58048), C4H8N2O3, charge 0, SMILES NC(=O)C[C@H]([NH3+])C(=O)[O-]
- L-threonine (MNXM142; chebi:57926), C4H9NO3, charge 0, SMILES C[C@@H](O)[C@H]([NH3+])C(=O)[O-]
- Na(+) (MNXM27; chebi:29101), Na, charge 1, SMILES [Na+]

The same reaction in each source database:
- BiGG: Sodium [cytosol] + L-Threonine [cytosol] + L-Asparagine [extracellular] = L-Asparagine [cytosol] + Sodium [extracellular] + L-Threonine [extracellular]
- VMH: Sodium [extracellular] + L-asparagine [cytosol] + L-threonine [extracellular] => Sodium [cytosol] + L-asparagine [extracellular] + L-threonine [cytosol]

Names: L-threonine/L-asparagine Na-dependent exchange (Thr-L in)

Source identifiers: BiGG THRASNNaEx, VMH THRASNNaEx
MetaNetX MNXR104836
